frizzled 5/8
KEGG ortholog K02375
Symbol: FZD5_8, fz2

Pathways:
mTOR signaling pathway (map04150)
Wnt signaling pathway (map04310)
Hippo signaling pathway (map04390)
Cadherin signaling (map04519)
Signaling pathways regulating pluripotency of stem cells (map04550)
Melanogenesis (map04916)
Cushing syndrome (map04934)
Alzheimer disease (map05010)
Pathways of neurodegeneration - multiple diseases (map05022)
Human papillomavirus infection (map05165)
Pathways in cancer (map05200)
Proteoglycans in cancer (map05205)
Basal cell carcinoma (map05217)
Breast cancer (map05224)
Hepatocellular carcinoma (map05225)
Gastric cancer (map05226)

Diseases:
Microphthalmia (H01027)

Functional classification:
KEGG Orthology (KO) > Brite Hierarchies > Protein families: signaling and cellular processes > G protein-coupled receptors
G protein-coupled receptors > Frizzled / Smoothened family

Genes in model organisms:
Homo sapiens (human): FZD5, FZD8
Mus musculus (house mouse): Fzd5, Fzd8
Drosophila melanogaster (fruit fly): fz2
Caenorhabditis elegans (nematode): cfz-2
Rattus norvegicus (rat): Fzd5, Fzd8
Danio rerio (zebrafish): fzd5, fzd8b, fzd8a

Cross-references:
GO: 0042813
TC: 9.A.14.16.2

References:
Saitoh T et al. Molecular cloning and characterization of human Frizzled-5 gene on chromosome 2q33.3-q34 region. Int J Oncol 19:105-10 (2001) doi:10.3892/ijo.19.1.105
Saitoh T et al. Molecular cloning and characterization of human Frizzled-8 gene on chromosome 10p11.2. Int J Oncol 18:991-6 (2001) doi:10.3892/ijo.18.5.991
